chalcone epoxide
Homo sapiens, Comparative Toxicogenomics Database, MeSH C028770

Chalcone epoxide binds to protein:
- ACHE, BCHE (PMID 30431690)

Interactions in context:
- chalcone epoxide binds to and results in decreased activity of CA1 protein (PMID 30431690)
- chalcone epoxide binds to and results in decreased activity of CA2 protein (PMID 30431690)
